Organism: Escherichia coli O1:K1 / APEC

Sub-pathway: deamido-NAD(+) from nicotinate D-ribonucleotide
Step 1 of 1: Probable nicotinate-nucleotide adenylyltransferase, gene nadD (Ecok1_05600), UniProt A1A8R4, EC 2.7.7.18
  nicotinate beta-D-ribonucleotide + ATP + H(+) = deamido-NAD(+) + diphosphate [RHEA:22860]
  Evidence for the pathway: by sequence model

Sub-pathway: NAD(+) from deamido-NAD(+) (ammonia route)
Step 1 of 1: NH(3)-dependent NAD(+) synthetase, gene nadE (Ecok1_16170), UniProt A1ABS1, EC 6.3.1.5
  deamido-NAD(+) + NH4(+) + ATP = AMP + diphosphate + NAD(+) + H(+) [RHEA:21188]
  Function: Catalyzes the ATP-dependent amidation of deamido-NAD to form NAD. Uses ammonia as a nitrogen source.
  Evidence for the pathway: by sequence model

Sub-pathway: quinolinate from iminoaspartate
Step 1 of 1: Quinolinate synthase, gene nadA (Ecok1_06390), UniProt A1A8Z3, EC 2.5.1.72
  iminosuccinate + dihydroxyacetone phosphate => quinolinate + phosphate + 2 H2O + H(+) [RHEA:25888]
  Cofactors: [4Fe-4S] cluster
  Location: Cytoplasm
  Evidence for the pathway: by sequence model

Pathway: NAD(+) biosynthesis (cofactor biosynthesis) in Escherichia coli O1:K1 / APEC.
